Wnt signaling is a key regulator of cell growth, differentiation, polarity, and tissue maintenance, and it takes two main forms, the canonical (Wnt-proliferative and wound-healing pathways)
Roles of Wnt/β-Catenin Signaling in Osteoporosis, Disease Pathogenesis, and Natural Compound Intervention. Li Cao, et al. Biomol Ther (Seoul). 2026 Jan 1;34(1). PMC12782859, F4

Wnt signaling is a key regulator of cell growth, differentiation, polarity, and tissue maintenance, and it takes two main forms, the canonical (Wnt-proliferative and wound-healing pathways). In the non-canonical form, the Wnt signal does not lead to the accumulation of β-catenin. By contrast, in the canonical pathway, ligands of Wnts dock to Frizzled receptors as well as LRP5/6 co-receptors and result in the inhibition of the catabolic complex of 8-catenin, consisting of APC, Axin, CK1, and GSK3. This leads to accumulation of β-catenin into the cytoplasm and translocation into the nucleus together with TCF/LEF transcription factors thereby activating gene expression of Wnt-responsive elements that are related to cell growth and differentiation. The non-canonical Wnt pathway in contrast does not depend on the stabilization of β-catenin. Rather, it controls cytoskeletal dynamics, mitotic spindle formation as well as cell polarity. The binding act of Wnt leads to the activation of alternative mediators YAP/TAZ that in conjunction with transcription factors TEADs activates the target genes, whereas the mitotic proteins stability maintains the appropriate organization of microtubules during cell division. Cumulatively, these two contrasting branches of Wnt signaling coordinate extracellular signals to precisely regulate gene expression, cytoskeleton reorganization, and cell fate assignments, and altered balance connects these functions to cancer, developmental pathologies, and tissue disorders

Candidate Homo sapiens genes, from OCR of the figure and alias matching: WNT1, WNT2, WNT2B, WNT3, WNT3A, WNT4, WNT6, WNT7A, WNT7B, WNT8A, WNT8B, WNT9A, WNT9B, WNT10A, WNT10B, WNT11, WNT16, WNT5A, WNT5B, FZD1, FZD10, FZD2, FZD3, FZD4, FZD5, FZD6, FZD7, FZD8, FZD9, AXIN1, AXIN2, CSNK1A1, KRT1, CSNK1A1L, GSK3A, GSK3B, TEAD1, TEAD2, TEAD3, TEAD4, RPSA, LRP1, PTPRA, MVP, YAP1, HNF4A
